# Crp regulon

Organism: Bifidobacterium animalis subsp. lactis AD011
Source: RegPrecise 3
Regulator type: Transcription factor
Size: 5 genes in 3 operons
Method: comparative genomics reconstruction; positions are relative to the first gene's start codon

Regulated operons:
Operon pflB-pflA
  Site: AAATGTGACCAAGCTCACGCGT at -123 (score 5.7)
  pflB (BLA_0967): Pyruvate formate-lyase (EC 2.3.1.54)
  pflA (BLA_0968): Pyruvate formate-lyase activating enzyme (EC 1.97.1.4)
Operon pta-ackA
  Site: GAATGTGACCTGCGTCACATTC at -133 (score 5.2)
  pta (BLA_1484): Phosphate acetyltransferase (EC 2.3.1.8)
  ackA (BLA_1485): Acetate kinase (EC 2.7.2.1)
Operon adh
  Site: GATTGTGAGACAACTCACATCT at -76 (score 5.8)
  adh (BLA_0358): Alcohol dehydrogenase (EC 1.1.1.1); Acetaldehyde dehydrogenase (EC 1.2.1.10)

Biological process: Tricarboxylic acid cycle; Energy metabolism
Regulator family: CRP
Regulator locus tag: BLA_0563
Regulog: Crp - Bifidobacteriaceae
